MNXR156676: Exchange of AlaHisAla

Reaction: Ala-His-Ala [side 1] = Ala-His-Ala [side 2]
Mass and charge balanced. Transport between compartments.
Compounds:
- Ala-His-Ala (MNXM744602; chebi:158202), C12H19N5O4, charge 0, SMILES C[C@H](N)C(=O)N[C@@H](CC1=CN=CN1)C(=O)N[C@@H](C)C(=O)O

The same reaction in each source database:
- BiGG EX_alahisala_e (Exchange of AlaHisAla): Alanyl-Histidyl-Alanine [model boundary] = Alanyl-Histidyl-Alanine [extracellular]
